Subunit: TBX20
Organism: Homo sapiens

Complexes listed under this subunit:
TBX20-TBX18 repressor complex: TBX18, TBX20 [CORUM, hu.MAP3; PMID 24024827]